MNXR142098: reaction in the MetaNetX namespace

Reaction: (2S)-liquiritigenin (MNXM1370925) = genistein (MNXM1476)
Not balanced or not checked.

The same reaction in each source database:
- ModelSEED rxn04410: Liquiritigenin = Genistein
